Lipoprotein biosynthesis (signal peptide cleavage) in Shewanella sp. (strain MR-4)

Class: Protein modification

Member: Lipoprotein signal peptidase, gene lspA (Shewmr4_2956), UniProt Q0HFZ0, EC 3.4.23.36
  Release of signal peptides from bacterial membrane prolipoproteins. Hydrolyzes -Xaa-Yaa-Zaa-|-(S,diacylglyceryl)Cys-, in which Xaa is hydrophobic (preferably Leu), and Yaa (Ala or Ser) and Zaa (Gly or Ala) have small, neutral side chains.
  Location: Cell inner membrane; Multi-pass membrane protein
  Function: This protein specifically catalyzes the removal of signal peptides from prolipoproteins.
  Evidence for the pathway: by sequence model
